AIM17 (SGD:S000001013)
GO-CAM causal activity model. Organism: Saccharomyces cerevisiae S288C.

Annotated activities:
- AIM17 acts in mitochondrion organization [mutant phenotype: PMID 19300474]
- AIM17 has no recorded molecular function [no data found: GO_REF:0000015]
Other statements:
- AIM17 (located in mitochondrion) [high throughput direct assay: PMID 14576278]